MNXR119976: reaction in the MetaNetX namespace

Reaction: decarboxy-dehydroxy-demycosaminyl-nystatin (MNXM148193) + H(+) (MNXM1) + O2 (MNXM735438) + NADPH (MNXM738702) = decarboxy-demycosaminyl-nystatin (MNXM148194) + NADP(+) (MNXM5) + H2O (WATER)
Mass and charge balanced.
Compounds:
- decarboxy-dehydroxy-demycosaminyl-nystatin (MNXM148193; metacycM:CPD-17500), C41H66O11, charge 0, SMILES C[C@@H]1[C@H](O)[C@@H](C)/C=C/C=C/CC/C=C/C=C/C=C/C=C/[C@H](O)C[C@@H]2O[C@](O)(C[C@@H](O)CCC[C@@H](O)C[C@@H](O)C[C@@H](O)CC(=O)O[C@H]1C)C[C@H](O)[C@H]2C
- H(+) (MNXM1; mnx:PROTON), H, charge 1, SMILES [H+]
- O2 (MNXM735438; chebi:15379), O2, charge 0, SMILES O=O
- NADPH (MNXM738702; chebi:57783), C21H26N7O17P3, charge -4, SMILES NC(=O)C1=CN([C@@H]2O[C@H](COP(=O)([O-])OP(=O)([O-])OC[C@H]3O[C@@H](N4C=NC5=C4N=CN=C5N)[C@H](OP(=O)([O-])[O-])[C@@H]3O)[C@@H](O)[C@H]2O)C=CC1
- decarboxy-demycosaminyl-nystatin (MNXM148194; metacycM:CPD-17499), C41H66O12, charge 0, SMILES C[C@@H]1[C@H](O)[C@@H](C)/C=C/C=C/CC/C=C/C=C/C=C/C=C/[C@H](O)C[C@@H]2O[C@](O)(C[C@@H](O)[C@H](O)CC[C@@H](O)C[C@@H](O)C[C@@H](O)CC(=O)O[C@H]1C)C[C@H](O)[C@H]2C
- NADP(+) (MNXM5; chebi:58349), C21H25N7O17P3, charge -3, SMILES NC(=O)C1=CC=C[N+]([C@@H]2O[C@H](COP(=O)([O-])OP(=O)([O-])OC[C@H]3O[C@@H](N4C=NC5=C4N=CN=C5N)[C@H](OP(=O)([O-])[O-])[C@@H]3O)[C@@H](O)[C@H]2O)=C1
- H2O (WATER; mnx:WATER), H2O, charge 0, SMILES [H]O[H]
EC numbers: 1.14.13

The same reaction in each source database:
- MetaCyc RXN-16254: decarboxy-dehydroxy-demycosaminyl-nystatin + dioxygen + NADPH + H+ => decarboxy-demycosaminyl-nystatin + H2O + NADP+
- ModelSEED rxn43419: NADPH + O2 + H+ + decarboxy-dehydroxy-demycosaminyl-nystatin = H2O + NADP + decarboxy-demycosaminyl-nystatin
